This figure depicts the disrupted metabolic pathway caused by mutant IDH enzyme activity, emphasizing its cascading effects on epigenetic regulation and neurotransmitter balance
Brain Tumors, AI and Psychiatry: Predicting Tumor-Associated Psychiatric Syndromes with Machine Learning and Biomarkers. Matei Șerban, et al. Int J Mol Sci. 2025 Sep;26(17). PMC12427648, F2

This figure depicts the disrupted metabolic pathway caused by mutant IDH enzyme activity, emphasizing its cascading effects on epigenetic regulation and neurotransmitter balance. Under normal physiological conditions, isocitrate is converted into α-ketoglutarate (α-KG), a vital cofactor for DNA and histone demethylation enzymes. However, in IDH-mutant gliomas, the enzyme undergoes abnormal dimerization, resulting in excessive production of 2-hydroxyglutarate (2-HG), an oncometabolite that profoundly alters gene expression. As 2-HG accumulates, it functions as a competitive inhibitor of α-KG-dependent dioxygenases, such as TET DNA demethylases and Jumonji-domain histone demethylases. This inhibition promotes global DNA and histone hypermethylation, locking tumor cells into a state of transcriptional repression. The silencing of genes involved in serotonergic, glutamatergic, and neuroplasticity-related pathways contributes to the mood disturbances, cognitive rigidity, and emotional flattening characteristic of Glioma-Associated Depression (GADep)
